Reaction: NADH (MNXM10) + (2Z,4E)-2-aminomuconate (MNXM1370999) + 2 H(+) (MNXM1) = (2Z,4E)-2-amino-6-oxohexa-2,4-dienoate (MNXM1371251) + NAD(+) (MNXM8) + H2O (WATER)
Mass and charge balanced.
Compounds:
- NADH (MNXM10; chebi:57945), C21H27N7O14P2, charge -2, SMILES NC(=O)C1=CN([C@@H]2O[C@H](COP(=O)([O-])OP(=O)([O-])OC[C@H]3O[C@@H](N4C=NC5=C4N=CN=C5N)[C@H](O)[C@@H]3O)[C@@H](O)[C@H]2O)C=CC1
- (2Z,4E)-2-aminomuconate (MNXM1370999; chebi:77859), C6H6NO4, charge -1, SMILES [NH3+]/C(=C\C=C\C(=O)[O-])C(=O)[O-]
- H(+) (MNXM1; mnx:PROTON), H, charge 1, SMILES [H+]
- (2Z,4E)-2-amino-6-oxohexa-2,4-dienoate (MNXM1371251; metacycM:2-AMINOMUCONATE_SEMIALDEHYDE), C6H7NO3, charge 0, SMILES [NH3+]/C(=C\C=C\C=O)C(=O)[O-]
- NAD(+) (MNXM8; chebi:57540), C21H26N7O14P2, charge -1, SMILES NC(=O)C1=CC=C[N+]([C@@H]2O[C@H](COP(=O)([O-])OP(=O)([O-])OC[C@H]3O[C@@H](N4C=NC5=C4N=CN=C5N)[C@H](O)[C@@H]3O)[C@@H](O)[C@H]2O)=C1
- H2O (WATER; mnx:WATER), H2O, charge 0, SMILES [H]O[H]

The same reaction in each source database:
- MetaCyc: (2Z,4E)-2-amino-6-oxohexa-2,4-dienoate + NAD+ + H2O => (2Z,4E)-2-aminomuconate + NADH + 2 H+

Names: aminomuconate-semialdehyde dehydrogenase
EC numbers: 1.2.1.32 (aminomuconate-semialdehyde dehydrogenase)
Source identifiers: MetaCyc 1.2.1.32-RXN
MetaNetX MNXR198092
